MNXR173526: echinenone,NADH:oxygen 3-oxidoreductase

Reaction: NADH (MNXM10) + H(+) (MNXM1) + echinenone (MNXM3591) + O2 (MNXM735438) = 3-Hydroxyechinenone (MNXM734801) + NAD(+) (MNXM8) + H2O (WATER)
Mass and charge balanced.
EC numbers: 1.14.13.129 (Transferred entry: 1.14.15.24)

The same reaction in each source database:
- ModelSEED rxn15689 (echinenone,NADH:oxygen 3-oxidoreductase; R07562): NADH + O2 + H+ + Echinenone = H2O + NAD + 3-Hydroxyechinenone
